A drug

Properties
* Formula: C23H46N6O13
* Exact mass: 614.3123
* Mol weight: 614.64

Efficacy
* Antibacterial, Protein biosynthesis inhibitor

Targets
* 30S ribosomal subunit

Pathways of the targets
* Ribosome (ko03010)

Interactions
* Biosynthesis
* map00524  Neomycin, kanamycin and gentamicin biosynthesis

Class
* Antibacterial
* DG01447  Aminoglycoside antibiotic

The drug described above: Framycetin (INN)
KEGG drug D05140
Also called: Fradiomycin B; Neomycin B; FRM

Classification
* Anatomical Therapeutic Chemical (ATC) classification > D DERMATOLOGICALS > D09 MEDICATED DRESSINGS > D09A MEDICATED DRESSINGS > D09AA Medicated dressings with antiinfectives > D09AA01 Framycetin
* Anatomical Therapeutic Chemical (ATC) classification > R RESPIRATORY SYSTEM > R01 NASAL PREPARATIONS > R01A DECONGESTANTS AND OTHER NASAL PREPARATIONS FOR TOPICAL USE > R01AX Other nasal preparations > R01AX08 Framycetin
* Anatomical Therapeutic Chemical (ATC) classification > S SENSORY ORGANS > S01 OPHTHALMOLOGICALS > S01A ANTIINFECTIVES > S01AA Antibiotics > S01AA07 Framycetin
* Risk category of Japanese OTC drugs > Second-class OTC drugs > Inorganic and organic chemicals > Fradiomycin
* Drug groups > Antibacterial > DG01447  Aminoglycoside antibiotic > DG01446  Framycetin
* Antimicrobials > Antibacterials > Protein biosynthesis inhibitor > Aminoglycoside

Comment
* Same as: C01737
* ATC code: D09AA01 R01AX08 S01AA07
* Chemical structure group: DG01446

Cross-references
* CAS: 119-04-0
* PubChem: 17398248
* PDB-CCD: NMY[PDBj]
* LigandBox: D05140
* NIKKAJI: J4.458J
